MNXR174256: type II restriction enzyme

Reaction: a deoxyribonucleic acid + H2O = Double-Stranded-DNA-with-terminal-PO4s
Not balanced or not checked.
Compounds:
- a deoxyribonucleic acid (MNXM162317; metacycM:DNA-N), C10H14O14P3*4, charge -3, SMILES [*]OP(=O)([O-])OC[C@H]1O[C@@H]([*])C[C@@H]1OP(=O)([O-])OC[C@H]1O[C@@H]([*])C[C@@H]1OP(=O)([O-])O[*]
- H2O (WATER; mnx:WATER), H2O, charge 0, SMILES [H]O[H]
- Double-Stranded-DNA-with-terminal-PO4s (MNXM740849; seedM:cpd26982), C30H42O38P8*8, charge -10, SMILES [*]OP(=O)([O-])O[C@H]1C[C@H]([*])O[C@@H]1COP(=O)([O-])O[C@H]1C[C@H]([*])O[C@@H]1COP(=O)([O-])O[C@H]1C[C@H]([*])O[C@@H]1COP(=O)([O-])[O-].[*]OP(=O)([O-])O[C@H]1C[C@H]([*])O[C@@H]1COP(=O)([O-])O[C@H]1C[C@H]([*])O[C@@H]1COP(=O)([O-])O[C@H]1C[C@H]([*])O[C@@H]1COP(=O)([O-])[O-]
EC numbers: 3.1.21.4 (type II site-specific deoxyribonuclease)

The same reaction in each source database:
- ModelSEED rxn17817 (type II restriction enzyme; 3.1.21.4-RXN.c; type II site-specific deoxyribonuclease): H2O + DNA-N = Double-Stranded-DNA-with-terminal-PO4s
